Transport systems of one family in the Transporter Classification Database (Putative transport proteins).

Uncharacterized protein of 140 aas and 4 TMSs.
Example: UP of Candidatus Lokiarchaeota sp.
Protein: KKK42456 - KKK42456.1 hypothetical protein Lokiarch_34740 - Lokiarchaeum sp. GC14_75 - 4 TMS

Uncharacterized protein of 141 aas and 4 TMSs.
Example: UP of Candidatus Lokiarchaeota archaeon
Protein: TFG29107 - TFG29107.1 hypothetical protein EU532_03785 - Candidatus Lokiarchaeota archaeon - 4 TMS

Uncharacterized protein of 145 aas and 4 TMSs.
Example: UP of Candidatus Lokiarchaeota archaeon
Protein: TFG20192 - TFG20192.1 hypothetical protein EU533_06270 - Candidatus Lokiarchaeota archaeon - 4 TMS

Uncharacterized protein of 138 aas and 4 TMSs.
Example: UP of Lokiarchaeum sp. GC14_75 (marine sediment metagenome)
Protein: KKK44568.1 - hypothetical protein Lokiarch_17080 - Lokiarchaeum sp. GC14_75 - 4 TMS

This is The 4 TMS Archaeal Membrane Protein (4AMP) Family (TC 9.B.339).